Adrb3 (MGI:MGI:87939)
GO-CAM causal activity model. Organism: Mus musculus.

Annotated activities:
- Adrb3 has beta-3 adrenergic receptor binding; occurs in brown adipocyte [direct assay: PMID 7738011]
- Adrb3 has beta-3 adrenergic receptor binding [direct assay: PMID 9305915]
- Adrb3 acts causally upstream of or within norepinephrine-epinephrine-mediated vasodilation involved in regulation of systemic arterial blood pressure [direct assay: PMID 10358009]
- Adrb3 acts causally upstream of or within heat generation [genetic interaction: PMID 12161655]
- Adrb3 acts causally upstream of or within negative regulation of multicellular organism growth [genetic interaction: PMID 12387862]
- Adrb3 acts causally upstream of or within response to cold [genetic interaction: PMID 12161655]
- Adrb3 acts causally upstream of or within brown fat cell differentiation (occurs in brown fat; results in acquisition of features of brown adipocyte) [genetic interaction: PMID 12387862]
- Adrb3 acts causally upstream of or within adenylate cyclase-activating G protein-coupled receptor signaling pathway (occurs in brown adipocyte) [direct assay: PMID 7738011]
- Adrb3 acts causally upstream of or within diet induced thermogenesis [genetic interaction: PMID 12161655]
Other statements:
- Adrb3 (located in membrane (part of brown adipocyte)) [direct assay: PMID 7738011]